Left side:
- 3-oxo-(11Z)-eicosenoyl-CoA [(11Z)-3-oxoicosa-11-enoyl-CoA(4−)]: CHEBI:74011; formula C41H66N7O18P3S, charge -4; SMILES CCCCCCCC/C=C\CCCCCCCC(=O)CC(=O)SCCNC(=O)CCNC(=O)[C@H](O)C(C)(C)COP(=O)([O-])OP(=O)([O-])OC[C@H]1O[C@@H](n2cnc3c(N)ncnc32)[C@H](O)[C@@H]1OP(=O)([O-])[O-]
- NADPH [NADPH(4−)]: CHEBI:57783; formula C21H26N7O17P3, charge -4; SMILES NC(=O)C1=CN([C@@H]2O[C@H](COP(=O)([O-])OP(=O)([O-])OC[C@H]3O[C@@H](n4cnc5c(N)ncnc54)[C@H](OP(=O)([O-])[O-])[C@@H]3O)[C@@H](O)[C@H]2O)C=CC1
- H(+) [hydron]: CHEBI:15378; formula H, charge 1; SMILES [H+]
Right side:
- (3R)-hydroxy-(11Z)-eicosenoyl-CoA [(3R,11Z)-3-hydroxyicosenoyl-CoA(4−)]: CHEBI:76387; formula C41H68N7O18P3S, charge -4; SMILES CCCCCCCC/C=C\CCCCCCC[C@@H](O)CC(=O)SCCNC(=O)CCNC(=O)[C@H](O)C(C)(C)COP(=O)([O-])OP(=O)([O-])OC[C@H]1O[C@@H](n2cnc3c(N)ncnc32)[C@H](O)[C@@H]1OP(=O)([O-])[O-]
- NADP(+) [NADP(3−)]: CHEBI:58349; formula C21H25N7O17P3, charge -3; SMILES NC(=O)c1ccc[n+]([C@@H]2O[C@H](COP(=O)([O-])OP(=O)([O-])OC[C@H]3O[C@@H](n4cnc5c(N)ncnc54)[C@H](OP(=O)([O-])[O-])[C@@H]3O)[C@@H](O)[C@H]2O)c1
Reaction SMILES (left to right): CCCCCCCC/C=C\CCCCCCCC(=O)CC(=O)SCCNC(=O)CCNC(=O)[C@H](O)C(C)(C)COP(=O)([O-])OP(=O)([O-])OC[C@H]1O[C@@H](N2C=NC3=C2N=CN=C3N)[C@H](O)[C@@H]1OP(=O)([O-])[O-].NC(=O)C1=CN([C@@H]2O[C@H](COP(=O)([O-])OP(=O)([O-])OC[C@H]3O[C@@H](N4C=NC5=C4N=CN=C5N)[C@H](OP(=O)([O-])[O-])[C@@H]3O)[C@@H](O)[C@H]2O)C=CC1.[H+]>>CCCCCCCC/C=C\CCCCCCC[C@@H](O)CC(=O)SCCNC(=O)CCNC(=O)[C@H](O)C(C)(C)COP(=O)([O-])OP(=O)([O-])OC[C@H]1O[C@@H](N2C=NC3=C2N=CN=C3N)[C@H](O)[C@@H]1OP(=O)([O-])[O-].NC(=O)C1=CC=C[N+]([C@@H]2O[C@H](COP(=O)([O-])OP(=O)([O-])OC[C@H]3O[C@@H](N4C=NC5=C4N=CN=C5N)[C@H](OP(=O)([O-])[O-])[C@@H]3O)[C@@H](O)[C@H]2O)=C1
Status: approved, chemically balanced.

Literature: PMID:12482854

These participants make up RHEA:39243: 3-oxo-(11Z)-eicosenoyl-CoA + NADPH + H(+) = (3R)-hydroxy-(11Z)-eicosenoyl-CoA + NADP(+)
Gene Ontology function: GO:0018454 acetoacetyl-CoA reductase activity
Specific form of: a long-chain (3R)-hydroxyacyl-CoA + NADP(+) = a long-chain 3-oxo-fatty acyl-CoA + NADPH + H(+) (RHEA:87639)
